# Other;SLC;SLC13
Organism: Homo sapiens
Source: Almen2009, classes

Members (4):
1. SLC13A1, SLC13A2, SLC13A3, SLC13A5